A lipid-related gene of Homo sapiens (LIPID MAPS Proteome Database).

EC Number: 1.2.1.36
Summary: This protein belongs to the aldehyde dehydrogenase family of proteins. The product of this gene is an enzyme that catalyzes the synthesis of retinoic acid (RA) from retinaldehyde. Retinoic acid, the active derivative of vitamin A (retinol), is a hormonal signaling molecule that functions in developing and adult tissues. The studies of a similar mouse gene suggest that this enzyme and the cytochrome CYP26A1, concurrently establish local embryonic retinoic acid levels which facilitate posterior organ development and prevent spina bifida. Four transcript variants encoding distinct isoforms have been identified for this gene. [provided by RefSeq, May 2011]
Catalytic Activity: Retinal + NAD(+) + H(2)O = retinoate + NADH.
Function: Recognizes as substrates free retinal and cellular retinol-binding protein-bound retinal. Does metabolize octanal and decanal but does not metabolize citral, benzaldehyde, acetaldehyde and propanal efficiently (By similarity).
Pathway: Cofactor metabolism; retinol metabolism.
Similarity: Belongs to the aldehyde dehydrogenase family.
Subcellular Location: Cytoplasm.
Subunit: Homotetramer.
KEGG pathways: Metabolic pathways; Retinol metabolism
GO function: 3-chloroallyl aldehyde dehydrogenase activity (ISS); retinal binding (ISS); retinal dehydrogenase activity (ISS)
GO process: 9-cis-retinoic acid biosynthetic process (IEA); anterior/posterior pattern specification (IEA); blood vessel development (IEA); cardiac muscle tissue development (IEA); cellular response to retinoic acid (IEA); determination of bilateral symmetry (IEA); embryonic camera-type eye development (IEA); embryonic digestive tract development (IEA); embryonic forelimb morphogenesis (IEA); face development (IEA); heart morphogenesis (IEA); hindbrain development (IEA); kidney development (IEA); liver development (IEA); lung development (IEA); midgut development (IEA); morphogenesis of embryonic epithelium (IEA); negative regulation of cell proliferation (IDA); neural crest cell development (IEA); neural tube development (IMP); neuron differentiation (IEA); pancreas development (IEA); pituitary gland development (IEA); positive regulation of apoptotic process (IEA); positive regulation of cell proliferation (IEA); positive regulation of gene expression (IEA); proximal/distal pattern formation (IEA); regulation of endothelial cell proliferation (IEA); response to cytokine (IDA); response to estradiol (IEA); response to vitamin A (IEA); retinal metabolic process (IEA); retinoic acid metabolic process (ISS); retinoic acid receptor signaling pathway (IEA); retinol metabolic process (IEA); ureter maturation (IEA); vitamin A metabolic process (NAS)
GO component: cytoplasm (IDA); cytosol (IEA); perinuclear region of cytoplasm (IEA)
Domains: Aldehyde dehydrogenase N-terminal domain; Aldehyde dehydrogenase domain; Aldehyde dehydrogenase, C-terminal; Aldehyde dehydrogenase, cysteine active site; Aldehyde dehydrogenase, glutamic acid active site; Aldehyde/histidinol dehydrogenase

The entry described above is ALDH1A2, aldehyde dehydrogenase 1 family, member A2 (Homo sapiens).